Reaction: H(+) + ADP + (2R)-2,3-bisphosphoglycerate = (2R)-2-phosphoglycerate + ATP
Mass and charge balanced.

The same reaction in each source database:
- BiGG: ADP C10H12N5O10P2 + H+ + 2 3 Disphospho D glycerate C3H3O10P2 = D-Glycerate 2-phosphate + ATP C10H12N5O13P3
- KEGG: 2-Phospho-D-glycerate + ATP <=> 2,3-Bisphospho-D-glycerate + ADP
- MetaCyc: ATP + 2-phospho-D-glycerate => ADP + 2,3-diphospho-D-glycerate + H+
- Rhea: (2R)-2-phosphoglycerate + ATP = (2R)-2,3-bisphosphoglycerate + ADP + H(+)
- SABIO-RK: 2-Phospho-D-glycerate + ATP = ADP + 2,3-Bisphospho-D-glycerate
- ModelSEED: ATP + 2-Phospho-D-glycerate = ADP + H+ + DPG

Names: R02664; 2-phosphoglycerate kinase
EC numbers: 2.7.2; 2.7.2.-; 2.7.2.16 (2-phosphoglycerate kinase)
Source identifiers: BiGG 2PGK, KEGG R02664, MetaCyc RXN-20987, Rhea 42408, SABIO-RK 2560, ModelSEED rxn01926
MetaNetX MNXR107651
